LPS lipid A biosynthesis in Escherichia coli (strain 55989 / EAEC)

Class: Bacterial outer membrane biogenesis

Member: Bifunctional protein GlmU, gene glmU (EC55989_4205), UniProt B7L878, EC 2.7.7.23, 2.3.1.157
  alpha-D-glucosamine 1-phosphate + acetyl-CoA = N-acetyl-alpha-D-glucosamine 1-phosphate + CoA + H(+) [RHEA:13725]
  N-acetyl-alpha-D-glucosamine 1-phosphate + UTP + H(+) = UDP-N-acetyl-alpha-D-glucosamine + diphosphate [RHEA:13509]
  Cofactors: Mg(2+)
  Location: Cytoplasm
  Function: Catalyzes the last two sequential reactions in the de novo biosynthetic pathway for UDP-N-acetylglucosamine (UDP-GlcNAc). The C-terminal domain catalyzes the transfer of acetyl group from acetyl coenzyme A to glucosamine-1-phosphate (GlcN-1-P) to produce N-acetylglucosamine-1-phosphate (GlcNAc-1-P), which is converted into UDP-GlcNAc by the transfer of uridine 5-monophosphate (from uridine 5-triphosphate), a reaction catalyzed by the N-terminal domain.
  Evidence for the pathway: by sequence model
